Biotin biosynthesis in Macrococcoides caseolyticum (strain JCSC5402) (Macrococcus caseolyticus)

Class: Cofactor biosynthesis

Sub-pathway: biotin from 7,8-diaminononanoate
Step 2 of 2: Biotin synthase, gene bioB (MCCL_0376), UniProt B9EA22, EC 2.8.1.6
  (4R,5S)-dethiobiotin + (sulfur carrier)-SH + 2 reduced [2Fe-2S]-[ferredoxin] + 2 S-adenosyl-L-methionine = (sulfur carrier)-H + biotin + 2 5'-deoxyadenosine + 2 L-methionine + 2 oxidized [2Fe-2S]-[ferredoxin] [RHEA:22060]
  Cofactors: [4Fe-4S] cluster, [2Fe-2S] cluster
  Evidence for the pathway: by sequence model
